Ino80: innate immunity interactions
Curated in InnateDB. Organism: Mus musculus.

- Complex of 291 interactors (physical association; G3bp1 rna, Mug1 rna, Sepsecs rna, Kif24 rna, Rtn3 rna, Tmem210 rna, Bpifb5 rna, Bcas1 rna, Mamld1 rna, 4933411K16Rik rna, Mfge8 rna, Tead3 rna, Cope rna, P4htm rna, Dnttip1 rna, Rab11fip2 rna, Dnajc10 rna, Src rna, Fbxo28 rna, Fstl4 rna, Mrpl15 rna, Zc3h10 rna, Mob3b rna, Mt4 rna, Bdkrb1 rna, Hmox1 rna, 6030452D12Rik rna, Ubr3 rna, Ikbke rna, Ctnna1 rna, Dcaf7 rna, Kndc1 rna, Camk1g rna, Dcaf5 rna, Hira rna, Ranbp2 rna, Kpnb1 rna, Mink1 rna, BC025446 rna, 1700019G17Rik rna, Ddx17 rna, Taar9 rna, Pgf rna, Mapk8ip2 rna, Rps2 rna, Slc25a4 rna, Chid1 rna, Slc25a1 rna, Pycrl rna, Tmprss3 rna, Gm6460 rna, Draxin rna, Tnxb rna, Fus rna, Rangap1 rna, Stk17b rna, Gtpbp6 rna, Fgfr4 rna, Miox rna, 2310061C15Rik rna, Tnrc6c rna, Nlrc5 rna, Epn1 rna, Dlst rna, Neu1 rna, Asb13 rna, Rere rna, Luc7l2 rna, Srsf1 rna, Ccnc rna, Ebf4 rna, Chd4 rna, Mknk2 rna, Hadh rna, Scarf2 rna, 2310036O22Rik rna, Acsf2 rna, Cxcr4 rna, Ddi2 rna, Mtch2 rna, Zfp692 rna, Ifngr2 rna, March6 rna, Rundc3a rna, Snhg3 rna, Kpna2 rna, Sox15 rna, BC005537 rna, Hdac10 rna, Pcsk7 rna, Npm3 rna, Pfkl rna, Gabarap rna, Serpina10 rna, Ddx51 rna, Sdk2 rna, Csnk1g2 rna, Pi4ka rna, Rnf115 rna, Sumo3 rna, Gnpat rna, Masp2 rna, Tbrg4 rna, Vamp2 rna, Sdf2l1 rna, Alg9 rna, Cth rna, Parvg rna, Tssk5 rna, Sh3rf1 rna, Zranb2 rna, Sec24c rna, Recql5 rna, Psmd6 rna, Parl rna, Rsl24d1 rna, Rnf5 rna, Mdn1 rna, Rab4b rna, Rexo1 rna, Thumpd3 rna, Atp13a2 rna, Pou2af1 rna, Timm23 rna, Chd3 rna, Tmbim6 rna, Ifrd2 rna, Srsf5 rna, Gnas rna, Smg5 rna, Hnrnpab rna, Mal rna, Pex19 rna, Srpr rna, Rnf4 rna, Olfr1163 rna, Traf2 rna, Bap1 rna, Aspa rna, Shisa5 rna, Acaca rna, Ddx50 rna, Olfr684 rna, Rbx1 rna, Coq6 rna, Dtnb rna, Eif4g1 rna, Morc2a rna, Opn5 rna, Anapc2 rna, Lrrc33 rna, Rabggtb rna, Pdia6 rna, Tcf3 rna, Glt8d1 rna, Wdr61 rna, Inhbb rna, Adnp2 rna, Ilf3 rna, Ubp1 rna, Ranbp3 rna, R3hdm1 rna, Mcm7 rna, Xrn2 rna, Hiat1 rna, Mcm4 rna, Pa2g4 rna, P2rx4 rna, Dand5 rna, Slc29a1 rna, Elovl1 rna, Ccna2 rna, Rbm38 rna, Dtymk rna, Appbp2 rna, ORF61 rna, Mef2d rna, Mkrn1 rna, Tkt rna, Ddx49 rna, Dgkz rna, Amy1 rna, Nat10 rna, Ankzf1 rna, Cabin1 rna, Ptp4a2 rna, Lactb2 rna, Pml rna, Imp3 rna, Polr2d rna, Bst2 rna, Emd rna, 2010204K13Rik rna, D4Wsu53e rna, Lrrc71 rna, Rcl1 rna, Arhgap23 rna, Ahcy rna, Bhlhe40 rna, Cyb5r1 rna, Bag3 rna, Ivns1abp rna, Lphn1 rna, Ak2 rna, Spcs3 rna, Tug1 rna, Nedd8 rna, B4galt1 rna, Pitpnm2 rna, 2410001C21Rik rna, Actc1 rna, Rasal1 rna, Rnf123 rna, TDPOZ1 rna, 1300001I01Rik rna, Xrcc6bp1 rna, Rer1 rna, Cyb5b rna, Pcnp rna, Stmn1 rna, Nup62 rna, Gna11 rna, Ncapd2 rna, Dpp7 rna, Vipas39 rna, Arfgap1 rna, Cd72 rna, Mll2 rna, Klhdc2 rna, Mll3 rna, Rmnd1 rna, 2810008D09Rik rna, Wdr77 rna, Slc35c2 rna, Tlk2 rna, Pdcd6 rna, Irf3 rna, Rgl2 rna, Rrnad1 rna, Clk1 rna, BC005624 rna, Zcchc17 rna, Fermt3 rna, Dync1li1 rna, Ing4 rna, Ace rna, Mettl22 rna, Tef rna, Dnaja3 rna, Pafah1b3 rna, Pdcd11 rna, Atp2a1 rna, Sall1 rna, Ctsa rna, Atg4d rna, Rbm6 rna, Slc25a12 rna, Psmb7 rna, Dctn2 rna, Ino80 rna, Chtop rna, Fbxl3 rna, Bmi1 rna, Csnk1d rna, Arl1 rna, Clcn4-2 rna, Tuba3a rna, Oxct1 rna, Trim25 rna, Tbc1d23 rna, Pnp rna, Mbtd1 rna, Trim11 rna, Akt3 rna, Kif1c rna, Prpsap1 rna, Smap2 rna, Larp1 rna, Olfr456 rna, Supt4h1 rna, Spata2 rna, Uhrf1bp1l rna, Sae1 rna). rna immunoprecipitation, B cell, spleen, PMID 23553835
- Tet2 interacts with Ino80 (physical association). coimmunoprecipitation, dendritic cell, bone marrow, PMID 26287468